A KEGG organism pathway
Organism: Homo sapiens (human) (Eukaryotes > Animals > Mammals > Primates)

[Interactions and regulation]
KIT activates PIK3CA group (PIK3CA, PIK3CB, PIK3CD, PIK3R1, PIK3R2, PIK3R3), GRB2 and STAT3/STAT5A/STAT5B.
GRB2 activates SOS1/SOS2.
SOS1/SOS2 activates HRAS/KRAS/NRAS.
HRAS/KRAS/NRAS activates PIK3CA group and ARAF/RAF1/BRAF.
PIK3CA group is linked to AKT3/AKT1/AKT2 via Phosphatidylinositol-3,4,5-trisphosphate.
AKT3/AKT1/AKT2 activates CHUK/IKBKB/IKBKG and MTOR by phosphorylation.
AKT3/AKT1/AKT2 inhibits BAD by phosphorylation.
CHUK/IKBKB/IKBKG acts indirectly on NFKB1/RELA.
MTOR activates RPS6KB1/RPS6KB2.
MTOR inhibits EIF4EBP1.
ARAF/RAF1/BRAF activates MAP2K1/MAP2K2 by phosphorylation.
MAP2K1/MAP2K2 activates MAPK1/MAPK3 by phosphorylation.
STAT3/STAT5A/STAT5B induces expression of PIM1 and PIM2.
FLT3 activates PIK3CA group, GRB2 and STAT3/STAT5A/STAT5B.
FLT3 inhibits CEBPA and SPI1.
SPI1 has lost its interaction with CD14, ITGAM and FCGR1A.
CEBPA has lost its interaction with PER2.
NRAS activates PIK3CA group and ARAF/RAF1/BRAF.
KRAS activates PIK3CA group and ARAF/RAF1/BRAF.
RUNX1 has lost its interaction with CSF1R, MPO, CSF2 and IL3.
RUNX1/RUNX1T1 inhibits CEBPA and SPI1.
RUNX1/RUNX1T1 induces expression of JUP.
JUP induces expression of CCND1, MYC and PPARD.
JUP binds LEF1 group (LEF1, TCF7, TCF7L2, TCF7L1).
SPI1 has lost its interaction with CSF1R.
PML/RARA induces expression of CCNA2/CCNA1, JUP, RARA/ZBTB16 and MYC.
PML/RARA inhibits SPI1.
PML/RARA represses expression of CEBPE and BCL2A1.
RARA/ZBTB16 induces expression of CCNA2/CCNA1 and JUP.
RARA/ZBTB16 represses expression of DUSP6.

[Genes]
AKT3 (10000): AKT serine/threonine kinase 3 [K04456; EC 2.7.11.1]
CEBPA (1050): CCAAT enhancer binding protein alpha [K09055]
CEBPE (1053): CCAAT enhancer binding protein epsilon [K10051]
P3R3URF-PIK3R3 (110117499): P3R3URF-PIK3R3 readthrough [K02649]
PIM2 (11040): Pim-2 proto-oncogene, serine/threonine kinase [K08806; EC 2.7.11.1]
CHUK (1147): component of inhibitor of nuclear factor kappa B kinase complex [K04467; EC 2.7.11.10]
CSF1R (1436): colony stimulating factor 1 receptor [K05090; EC 2.7.10.1]
CSF2 (1437): colony stimulating factor 2 [K05427]
DUSP6 (1848): dual specificity phosphatase 6 [K21946; EC 3.1.3.16, 3.1.3.48]
EIF4EBP1 (1978): eukaryotic translation initiation factor 4E binding protein 1 [K07205]
AKT1 (207): AKT serine/threonine kinase 1 [K04456; EC 2.7.11.1]
AKT2 (208): AKT serine/threonine kinase 2 [K04456; EC 2.7.11.1]
FCGR1A (2209): Fc gamma receptor Ia [K06498]
FLT3 (2322): fms related receptor tyrosine kinase 3 [K05092; EC 2.7.10.1]
MTOR (2475): mechanistic target of rapamycin kinase [K07203; EC 2.7.11.1]
GRB2 (2885): growth factor receptor bound protein 2 [K04364]
HRAS (3265): HRas proto-oncogene, GTPase [K02833]
IKBKB (3551): inhibitor of nuclear factor kappa B kinase subunit beta [K07209; EC 2.7.11.10]
IL3 (3562): interleukin 3 [K04736]
ITGAM (3684): integrin subunit alpha M [K06461]
ARAF (369): A-Raf proto-oncogene, serine/threonine kinase [K08845; EC 2.7.11.1]
JUP (3728): junction plakoglobin [K10056]
KIT (3815): KIT proto-oncogene, receptor tyrosine kinase [K05091; EC 2.7.10.1]
KRAS (3845): KRAS proto-oncogene, GTPase [K07827]
MPO (4353): myeloperoxidase [K10789; EC 1.11.2.2]
MYC (4609): MYC proto-oncogene, bHLH transcription factor [K04377]
NFKB1 (4790): nuclear factor kappa B subunit 1 [K02580]
NRAS (4893): NRAS proto-oncogene, GTPase [K07828]
LEF1 (51176): lymphoid enhancer binding factor 1 [K04492]
PIK3CA (5290): phosphatidylinositol-4,5-bisphosphate 3-kinase catalytic subunit alpha [K00922; EC 2.7.1.153]
PIK3CB (5291): phosphatidylinositol-4,5-bisphosphate 3-kinase catalytic subunit beta [K00922; EC 2.7.1.153]
PIM1 (5292): Pim-1 proto-oncogene, serine/threonine kinase [K04702; EC 2.7.11.1]
PIK3CD (5293): phosphatidylinositol-4,5-bisphosphate 3-kinase catalytic subunit delta [K00922; EC 2.7.1.153]
PIK3R1 (5295): phosphoinositide-3-kinase regulatory subunit 1 [K02649]
PIK3R2 (5296): phosphoinositide-3-kinase regulatory subunit 2 [K02649]
PML (5371): PML nuclear body scaffold [K10054; EC 2.3.2.-]
PPARD (5467): peroxisome proliferator activated receptor delta [K04504]
MAPK1 (5594): mitogen-activated protein kinase 1 [K04371; EC 2.7.11.24]
MAPK3 (5595): mitogen-activated protein kinase 3 [K04371; EC 2.7.11.24]
MAP2K1 (5604): mitogen-activated protein kinase kinase 1 [K04368; EC 2.7.12.2]
MAP2K2 (5605): mitogen-activated protein kinase kinase 2 [K04369; EC 2.7.12.2]
BAD (572): BCL2 associated agonist of cell death [K02158]
RAF1 (5894): Raf-1 proto-oncogene, serine/threonine kinase [K04366; EC 2.7.11.1]
RARA (5914): retinoic acid receptor alpha [K08527]
CCND1 (595): cyclin D1 [K04503]
BCL2A1 (597): BCL2 related protein A1 [K02162]
RELA (5970): RELA proto-oncogene, NF-kB subunit [K04735]
RPS6KB1 (6198): ribosomal protein S6 kinase B1 [K04688; EC 2.7.11.1]
RPS6KB2 (6199): ribosomal protein S6 kinase B2 [K04688; EC 2.7.11.1]
SOS1 (6654): SOS Ras/Rac guanine nucleotide exchange factor 1 [K03099]
SOS2 (6655): SOS Ras/Rho guanine nucleotide exchange factor 2 [K03099]
SPI1 (6688): Spi-1 proto-oncogene [K09438]
BRAF (673): B-Raf proto-oncogene, serine/threonine kinase [K04365; EC 2.7.11.1]
STAT3 (6774): signal transducer and activator of transcription 3 [K04692]
STAT5A (6776): signal transducer and activator of transcription 5A [K11223]
STAT5B (6777): signal transducer and activator of transcription 5B [K11224]
TCF7 (6932): transcription factor 7 [K02620]
TCF7L2 (6934): transcription factor 7 like 2 [K04491]
ZBTB16 (7704): zinc finger and BTB domain containing 16 [K10055]
TCF7L1 (83439): transcription factor 7 like 1 [K04490]
PIK3R3 (8503): phosphoinositide-3-kinase regulatory subunit 3 [K02649]
IKBKG (8517): inhibitor of nuclear factor kappa B kinase regulatory subunit gamma [K07210]
RUNX1 (861): RUNX family transcription factor 1 [K08367]
RUNX1T1 (862): RUNX1 partner transcriptional co-repressor 1 [K10053]
PER2 (8864): period circadian regulator 2 [K02633]
CCNA2 (890): cyclin A2 [K06627]
CCNA1 (8900): cyclin A1 [K06627]
CD14 (929): CD14 molecule [K04391]

[Compounds on the reference map, across all species]
Phosphatidylinositol-3,4,5-trisphosphate

The pathway described above: Acute myeloid leukemia - Homo sapiens (human)
KEGG pathway hsa05221
Class: Human Diseases > Cancer: specific types

Acute myeloid leukemia (AML) is a disease that is characterized by uncontrolled proliferation of clonal neoplastic cells and accumulation in the bone marrow of blasts with an impaired differentiation program. AML accounts for approximately 80% of all adult leukemias and remains the most common cause of leukemia death. Two major types of genetic events have been described that are crucial for leukemic transformation. A proposed necessary first event is disordered cell growth and upregulation of cell survival genes. The most common of these activating events were observed in the RTK Flt3, in N-Ras and K-Ras, in Kit, and sporadically in other RTKs. Alterations in myeloid transcription factors governing hematopoietic differentiation provide second necessary event for leukemogenesis. Transcription factor fusion proteins such as AML-ETO, PML-RARalpha or PLZF-RARalpha block myeloid cell differentiation by repressing target genes. In other cases, the transcription factors themselves are mutated.

[Network elements]
Mutation-activated KIT to RAS-ERK signaling pathway (N00003): KIT* -> GRB2 -> SOS -> RAS -> RAF -> MEK -> ERK
Duplication or mutation-activated FLT3 to RAS-ERK signaling pathway (N00004): FLT3* -> GRB2 -> SOS -> RAS -> RAF -> MEK -> ERK
Mutation-activated KRAS/NRAS to ERK signaling pathway (N00012): (KRAS*,NRAS*) -> RAF -> MEK -> ERK -> CCND1
Duplication or mutation-activated FLT3 to RAS-PI3K signaling pathway (N00031): FLT3* -> GRB2 -> SOS -> RAS -> PI3K -> PIP3 -> AKT -| BAD
Mutation-activated KRAS/NRAS to PI3K signaling pathway (N00032): (KRAS*,NRAS*) -> PI3K -> PIP3 -> AKT -| BAD
Mutation-activated KIT to PI3K signaling pathway (N00046): KIT* -> PI3K -> PIP3 -> AKT -| BAD
Duplication or mutation-activated FLT3 to Jak-STAT signaling pathway (N00054): FLT3* -> STAT5 => PIM1/2
AML1-ETO fusion to transcriptional activtion (N00108): AML1-ETO => JUP
PML-RARA fusion to transcriptional activtion (N00109): PML-RARA => (JUP,CCNA1)
PLZF-RARA fusion to transcriptional activtion (N00110): PLZF-RARA => (JUP,CCNA1,MYC)
AML1-ETO fusion to CEBPA-mediated transcription (N00111): AML1-ETO -| CEBPA => PER2
AML1-ETO fusion to PU.1-mediated transcription (N00112): AML1-ETO -| SPI1 => (CD14,ITGAM,FCGR1A)
PML-RARA fusion to transcriptional repression (N00113): PML-RARA =| (CEBPE,BCL2A1)
PLZF-RARA fusion to transcriptional repression (N00114): PLZF-RARA =| DUSP6
Mutation-inactivated RUNX1 to transcription (N00116): RUNX1* // (CSF1R,MPO,CSF2,IL3)

[Diseases]
Acute myeloid leukemia (H00003)

[Drugs]
Tretinoin (JAN/USP/INN); Midostaurin (JAN/USAN/INN); Trametinib dimethyl sulfoxide (JAN/USAN); Gilteritinib fumarate (JAN/USAN); Tuspetinib (USAN/INN)

[Related pathways]
MAPK signaling pathway; Cell cycle; mTOR signaling pathway; PI3K-Akt signaling pathway; Apoptosis; JAK-STAT signaling pathway; Hematopoietic cell lineage

[References]
Steffen B et al. The molecular pathogenesis of acute myeloid leukemia. Crit Rev Oncol Hematol 56:195-221 (2005) doi:10.1016/j.critrevonc.2004.10.012
Tenen DG. Disruption of differentiation in human cancer: AML shows the way. Nat Rev Cancer 3:89-101 (2003) doi:10.1038/nrc989
Choudhary C et al. Signal transduction of oncogenic Flt3. Int J Hematol 82:93-9 (2005) doi:10.1532/IJH97.05090
Stirewalt DL and Radich JP. The role of FLT3 in haematopoietic malignancies. Nat Rev Cancer 3:650-65 (2003) doi:10.1038/nrc1169
Martelli AM et al. Phosphoinositide 3-kinase/Akt signaling pathway and its therapeutical implications for human acute myeloid leukemia. Leukemia 20:911-28 (2006) doi:10.1038/sj.leu.2404245
Lennartsson J et al. Normal and oncogenic forms of the receptor tyrosine kinase kit. Stem Cells 23:16-43 (2005) doi:10.1634/stemcells.2004-0117
Lorsbach RB and Downing JR. The role of the AML1 transcription factor in leukemogenesis. Int J Hematol 74:258-65 (2001) doi:10.1007/BF02982058
Mizuki M et al. Suppression of myeloid transcription factors and induction of STAT response genes by AML-specific Flt3 mutations. Blood 101:3164-73 (2003) doi:10.1182/blood-2002-06-1677
Mueller BU et al. ATRA resolves the differentiation block in t(15;17) acute myeloid leukemia by restoring PU.1 expression. Blood 107:3330-8 (2006) doi:10.1182/blood-2005-07-3068
Roumier C et al. New mechanisms of AML1 gene alteration in hematological malignancies. Leukemia 17:9-16 (2003) doi:10.1038/sj.leu.2402766
Scandura JM et al. Transcription factor fusions in acute leukemia: variations on a theme. Oncogene 21:3422-44 (2002) doi:10.1038/sj.onc.1205315
Lutterbach B and Hiebert SW. Role of the transcription factor AML-1 in acute leukemia and hematopoietic differentiation. Gene 245:223-35 (2000) doi:10.1016/S0378-1119(00)00014-7
Koschmieder S et al. Dysregulation of the C/EBPalpha differentiation pathway in human cancer. J Clin Oncol 27:619-28 (2009) doi:10.1200/JCO.2008.17.9812
Gery S et al. Transcription profiling of C/EBP targets identifies Per2 as a gene implicated in myeloid leukemia. Blood 106:2827-36 (2005) doi:10.1182/blood-2005-01-0358
Mueller BU et al. Heterozygous PU.1 mutations are associated with acute myeloid leukemia. Blood 100:998-1007 (2002) doi:10.1182/blood.V100.3.998
Vangala RK et al. The myeloid master regulator transcription factor PU.1 is inactivated by AML1-ETO in t(8;21) myeloid leukemia. Blood 101:270-7 (2003) doi:10.1182/blood-2002-04-1288
Muller-Tidow C et al. Translocation products in acute myeloid leukemia activate the Wnt signaling pathway in hematopoietic cells. Mol Cell Biol 24:2890-904 (2004) doi:10.1128/MCB.24.7.2890-2904.2004
Muller C et al. The aberrant fusion proteins PML-RAR alpha and PLZF-RAR alpha contribute to the overexpression of cyclin A1 in acute promyelocytic leukemia. Blood 96:3894-9 (2000)
Jing Y. The PML-RARalpha fusion protein and targeted therapy for acute promyelocytic leukemia. Leuk Lymphoma 45:639-48 (2004) doi:10.1080/10428190310001609933
Alcalay M et al. Common themes in the pathogenesis of acute myeloid leukemia. Oncogene 20:5680-94 (2001) doi:10.1038/sj.onc.1204642
Rice KL et al. Comprehensive genomic screens identify a role for PLZF-RARalpha as a positive regulator of cell proliferation via direct regulation of c-MYC. Blood 114:5499-511 (2009) doi:10.1182/blood-2009-03-206524
Mikesch JH et al. The emerging role of Wnt signaling in the pathogenesis of acute myeloid leukemia. Leukemia 21:1638-47 (2007) doi:10.1038/sj.leu.2404732
